L-arginine(out) + H(+)(out) = L-arginine(in) + H(+)(in)
Rhea reaction RHEA:87827

Left side:
- L-arginine [L-argininium(1+)] (outside): CHEBI:32682; formula C6H15N4O2, charge 1; SMILES NC(=[NH2+])NCCC[C@H]([NH3+])C(=O)[O-]
- H(+) [hydron] (outside): CHEBI:15378; formula H, charge 1; SMILES [H+]
Right side:
- L-arginine [L-argininium(1+)] (inside): CHEBI:32682; formula C6H15N4O2, charge 1; SMILES NC(=[NH2+])NCCC[C@H]([NH3+])C(=O)[O-]
- H(+) [hydron] (inside): CHEBI:15378; formula H, charge 1; SMILES [H+]
Status: approved, transport across a membrane, chemically balanced.
Cross-references: MetaCyc RXN-22625

Enzymes curated in Swiss-Prot (6 proteins, 1 organisms):
- Arabidopsis thaliana (Mouse-ear cress): AAP2, Amino acid permease 2 (Q38967; physiological direction left-to-right; experimental; PMID:8281191); AAP3, Amino acid permease 3 (Q39134; physiological direction left-to-right; experimental; PMID:7608199); AAP1, Amino acid permease 1 (Q42400; physiological direction left-to-right; experimental; PMID:8281191); AAP5, Amino acid permease 5 (Q8GUM3; physiological direction left-to-right; experimental; PMID:7608199); LHT1, Lysine histidine transporter 1 (Q9FKS8; physiological direction left-to-right; experimental; PMID:16816136); CAT6, Cationic amino acid transporter 6 (Q9LZ20; physiological direction left-to-right; curator inference; PMID:17052324)

Literature: PMID:9148914, PMID:12148530
